PTPN13
Organism: Homo sapiens
Protein name: Tyrosine-protein phosphatase non-receptor type 13

Ligands in cell-cell communication lists:
1. CADM1 (Cell adhesion molecule 1): listed by Cellinker (via LIANA)